L-leucine + 8 malonyl-CoA + 4 S-adenosyl-L-methionine + 9 NADPH + ATP + 12 H(+) = (5S)-5-(2-methylpropyl)-3-[(2E,6R,8E,10E,12E)-6,8,10,12-tetramethyltetradeca-2,8,10,12-tetraenoyl]-2,5-dihydro-1H-pyrrol-2-one + AMP + 4 S-adenosyl-L-homocysteine + 8 CO2 + diphosphate + 9 NADP(+) + 8 CoA + 7 H2O
Rhea reaction RHEA:67288

Left side:
- L-leucine [L-leucine zwitterion]: CHEBI:57427; formula C6H13NO2, charge 0; SMILES CC(C)C[C@H]([NH3+])C(=O)[O-]
- ATP [ATP(4−)]: CHEBI:30616; formula C10H12N5O13P3, charge -4; SMILES Nc1ncnc2c1ncn2[C@@H]1O[C@H](COP(=O)([O-])OP(=O)([O-])OP(=O)([O-])[O-])[C@@H](O)[C@H]1O
- 8 x malonyl-CoA [malonyl-CoA(5−)]: CHEBI:57384; formula C24H33N7O19P3S, charge -5; SMILES CC(C)(COP(=O)([O-])OP(=O)([O-])OC[C@H]1O[C@@H](n2cnc3c(N)ncnc32)[C@H](O)[C@@H]1OP(=O)([O-])[O-])[C@@H](O)C(=O)NCCC(=O)NCCSC(=O)CC(=O)[O-]
- 4 x S-adenosyl-L-methionine [S-adenosyl-L-methionine zwitterion]: CHEBI:59789; formula C15H23N6O5S, charge 1; SMILES C[S+](CC[C@H]([NH3+])C(=O)[O-])C[C@H]1O[C@@H](n2cnc3c(N)ncnc32)[C@H](O)[C@@H]1O
- 9 x NADPH [NADPH(4−)]: CHEBI:57783; formula C21H26N7O17P3, charge -4; SMILES NC(=O)C1=CN([C@@H]2O[C@H](COP(=O)([O-])OP(=O)([O-])OC[C@H]3O[C@@H](n4cnc5c(N)ncnc54)[C@H](OP(=O)([O-])[O-])[C@@H]3O)[C@@H](O)[C@H]2O)C=CC1
- 12 x H(+) [hydron]: CHEBI:15378; formula H, charge 1; SMILES [H+]
Right side:
- (5S)-5-(2-methylpropyl)-3-[(2E,6R,8E,10E,12E)-6,8,10,12-tetramethyltetradeca-2,8,10,12-tetraenoyl]-2,5-dihydro-1H-pyrrol-2-one: CHEBI:169930; formula C26H39NO2, charge 0; SMILES C/C=C(C)/C=C(C)/C=C(\C)C[C@H](C)CC/C=C/C(=O)C1=C[C@H](CC(C)C)NC1=O
- AMP [adenosine 5'-monophosphate(2−)]: CHEBI:456215; formula C10H12N5O7P, charge -2; SMILES Nc1ncnc2c1ncn2[C@@H]1O[C@H](COP(=O)([O-])[O-])[C@@H](O)[C@H]1O
- diphosphate [diphosphate(3−)]: CHEBI:33019; formula HO7P2, charge -3; SMILES O=P([O-])([O-])OP(=O)([O-])O
- 4 x S-adenosyl-L-homocysteine [S-adenosyl-L-homocysteine zwitterion]: CHEBI:57856; formula C14H20N6O5S, charge 0; SMILES Nc1ncnc2c1ncn2[C@@H]1O[C@H](CSCC[C@H]([NH3+])C(=O)[O-])[C@@H](O)[C@H]1O
- 8 x CO2 [carbon dioxide]: CHEBI:16526; formula CO2, charge 0; SMILES O=C=O
- 8 x CoA [coenzyme A(4−)]: CHEBI:57287; formula C21H32N7O16P3S, charge -4; SMILES CC(C)(COP(=O)([O-])OP(=O)([O-])OC[C@H]1O[C@@H](n2cnc3c(N)ncnc32)[C@H](O)[C@@H]1OP(=O)([O-])[O-])[C@@H](O)C(=O)NCCC(=O)NCCS
- 9 x NADP(+) [NADP(3−)]: CHEBI:58349; formula C21H25N7O17P3, charge -3; SMILES NC(=O)c1ccc[n+]([C@@H]2O[C@H](COP(=O)([O-])OP(=O)([O-])OC[C@H]3O[C@@H](n4cnc5c(N)ncnc54)[C@H](OP(=O)([O-])[O-])[C@@H]3O)[C@@H](O)[C@H]2O)c1
- 7 x H2O [water]: CHEBI:15377; formula H2O, charge 0; SMILES O
Reaction SMILES (left to right): CC(C)C[C@H]([NH3+])C(=O)[O-].CC(C)(COP(=O)([O-])OP(=O)([O-])OC[C@H]1O[C@@H](N2C=NC3=C2N=CN=C3N)[C@H](O)[C@@H]1OP(=O)([O-])[O-])[C@@H](O)C(=O)NCCC(=O)NCCSC(=O)CC(=O)[O-].CC(C)(COP(=O)([O-])OP(=O)([O-])OC[C@H]1O[C@@H](N2C=NC3=C2N=CN=C3N)[C@H](O)[C@@H]1OP(=O)([O-])[O-])[C@@H](O)C(=O)NCCC(=O)NCCSC(=O)CC(=O)[O-].CC(C)(COP(=O)([O-])OP(=O)([O-])OC[C@H]1O[C@@H](N2C=NC3=C2N=CN=C3N)[C@H](O)[C@@H]1OP(=O)([O-])[O-])[C@@H](O)C(=O)NCCC(=O)NCCSC(=O)CC(=O)[O-].CC(C)(COP(=O)([O-])OP(=O)([O-])OC[C@H]1O[C@@H](N2C=NC3=C2N=CN=C3N)[C@H](O)[C@@H]1OP(=O)([O-])[O-])[C@@H](O)C(=O)NCCC(=O)NCCSC(=O)CC(=O)[O-].CC(C)(COP(=O)([O-])OP(=O)([O-])OC[C@H]1O[C@@H](N2C=NC3=C2N=CN=C3N)[C@H](O)[C@@H]1OP(=O)([O-])[O-])[C@@H](O)C(=O)NCCC(=O)NCCSC(=O)CC(=O)[O-].CC(C)(COP(=O)([O-])OP(=O)([O-])OC[C@H]1O[C@@H](N2C=NC3=C2N=CN=C3N)[C@H](O)[C@@H]1OP(=O)([O-])[O-])[C@@H](O)C(=O)NCCC(=O)NCCSC(=O)CC(=O)[O-].CC(C)(COP(=O)([O-])OP(=O)([O-])OC[C@H]1O[C@@H](N2C=NC3=C2N=CN=C3N)[C@H](O)[C@@H]1OP(=O)([O-])[O-])[C@@H](O)C(=O)NCCC(=O)NCCSC(=O)CC(=O)[O-].CC(C)(COP(=O)([O-])OP(=O)([O-])OC[C@H]1O[C@@H](N2C=NC3=C2N=CN=C3N)[C@H](O)[C@@H]1OP(=O)([O-])[O-])[C@@H](O)C(=O)NCCC(=O)NCCSC(=O)CC(=O)[O-].C[S+](CC[C@H]([NH3+])C(=O)[O-])C[C@H]1O[C@@H](N2C=NC3=C2N=CN=C3N)[C@H](O)[C@@H]1O.C[S+](CC[C@H]([NH3+])C(=O)[O-])C[C@H]1O[C@@H](N2C=NC3=C2N=CN=C3N)[C@H](O)[C@@H]1O.C[S+](CC[C@H]([NH3+])C(=O)[O-])C[C@H]1O[C@@H](N2C=NC3=C2N=CN=C3N)[C@H](O)[C@@H]1O.C[S+](CC[C@H]([NH3+])C(=O)[O-])C[C@H]1O[C@@H](N2C=NC3=C2N=CN=C3N)[C@H](O)[C@@H]1O.NC1=NC=NC2=C1N=CN2[C@@H]1O[C@H](COP(=O)([O-])OP(=O)([O-])OP(=O)([O-])[O-])[C@@H](O)[C@H]1O.NC(=O)C1=CN([C@@H]2O[C@H](COP(=O)([O-])OP(=O)([O-])OC[C@H]3O[C@@H](N4C=NC5=C4N=CN=C5N)[C@H](OP(=O)([O-])[O-])[C@@H]3O)[C@@H](O)[C@H]2O)C=CC1.NC(=O)C1=CN([C@@H]2O[C@H](COP(=O)([O-])OP(=O)([O-])OC[C@H]3O[C@@H](N4C=NC5=C4N=CN=C5N)[C@H](OP(=O)([O-])[O-])[C@@H]3O)[C@@H](O)[C@H]2O)C=CC1.NC(=O)C1=CN([C@@H]2O[C@H](COP(=O)([O-])OP(=O)([O-])OC[C@H]3O[C@@H](N4C=NC5=C4N=CN=C5N)[C@H](OP(=O)([O-])[O-])[C@@H]3O)[C@@H](O)[C@H]2O)C=CC1.NC(=O)C1=CN([C@@H]2O[C@H](COP(=O)([O-])OP(=O)([O-])OC[C@H]3O[C@@H](N4C=NC5=C4N=CN=C5N)[C@H](OP(=O)([O-])[O-])[C@@H]3O)[C@@H](O)[C@H]2O)C=CC1.NC(=O)C1=CN([C@@H]2O[C@H](COP(=O)([O-])OP(=O)([O-])OC[C@H]3O[C@@H](N4C=NC5=C4N=CN=C5N)[C@H](OP(=O)([O-])[O-])[C@@H]3O)[C@@H](O)[C@H]2O)C=CC1.NC(=O)C1=CN([C@@H]2O[C@H](COP(=O)([O-])OP(=O)([O-])OC[C@H]3O[C@@H](N4C=NC5=C4N=CN=C5N)[C@H](OP(=O)([O-])[O-])[C@@H]3O)[C@@H](O)[C@H]2O)C=CC1.NC(=O)C1=CN([C@@H]2O[C@H](COP(=O)([O-])OP(=O)([O-])OC[C@H]3O[C@@H](N4C=NC5=C4N=CN=C5N)[C@H](OP(=O)([O-])[O-])[C@@H]3O)[C@@H](O)[C@H]2O)C=CC1.NC(=O)C1=CN([C@@H]2O[C@H](COP(=O)([O-])OP(=O)([O-])OC[C@H]3O[C@@H](N4C=NC5=C4N=CN=C5N)[C@H](OP(=O)([O-])[O-])[C@@H]3O)[C@@H](O)[C@H]2O)C=CC1.NC(=O)C1=CN([C@@H]2O[C@H](COP(=O)([O-])OP(=O)([O-])OC[C@H]3O[C@@H](N4C=NC5=C4N=CN=C5N)[C@H](OP(=O)([O-])[O-])[C@@H]3O)[C@@H](O)[C@H]2O)C=CC1.[H+].[H+].[H+].[H+].[H+].[H+].[H+].[H+].[H+].[H+].[H+].[H+]>>C/C=C(C)/C=C(C)/C=C(\C)C[C@H](C)CC/C=C/C(=O)C1=C[C@H](CC(C)C)NC1=O.NC1=NC=NC2=C1N=CN2[C@@H]1O[C@H](COP(=O)([O-])[O-])[C@@H](O)[C@H]1O.NC1=NC=NC2=C1N=CN2[C@@H]1O[C@H](CSCC[C@H]([NH3+])C(=O)[O-])[C@@H](O)[C@H]1O.NC1=NC=NC2=C1N=CN2[C@@H]1O[C@H](CSCC[C@H]([NH3+])C(=O)[O-])[C@@H](O)[C@H]1O.NC1=NC=NC2=C1N=CN2[C@@H]1O[C@H](CSCC[C@H]([NH3+])C(=O)[O-])[C@@H](O)[C@H]1O.NC1=NC=NC2=C1N=CN2[C@@H]1O[C@H](CSCC[C@H]([NH3+])C(=O)[O-])[C@@H](O)[C@H]1O.O=C=O.O=C=O.O=C=O.O=C=O.O=C=O.O=C=O.O=C=O.O=C=O.O=P([O-])([O-])OP(=O)([O-])O.NC(=O)C1=CC=C[N+]([C@@H]2O[C@H](COP(=O)([O-])OP(=O)([O-])OC[C@H]3O[C@@H](N4C=NC5=C4N=CN=C5N)[C@H](OP(=O)([O-])[O-])[C@@H]3O)[C@@H](O)[C@H]2O)=C1.NC(=O)C1=CC=C[N+]([C@@H]2O[C@H](COP(=O)([O-])OP(=O)([O-])OC[C@H]3O[C@@H](N4C=NC5=C4N=CN=C5N)[C@H](OP(=O)([O-])[O-])[C@@H]3O)[C@@H](O)[C@H]2O)=C1.NC(=O)C1=CC=C[N+]([C@@H]2O[C@H](COP(=O)([O-])OP(=O)([O-])OC[C@H]3O[C@@H](N4C=NC5=C4N=CN=C5N)[C@H](OP(=O)([O-])[O-])[C@@H]3O)[C@@H](O)[C@H]2O)=C1.NC(=O)C1=CC=C[N+]([C@@H]2O[C@H](COP(=O)([O-])OP(=O)([O-])OC[C@H]3O[C@@H](N4C=NC5=C4N=CN=C5N)[C@H](OP(=O)([O-])[O-])[C@@H]3O)[C@@H](O)[C@H]2O)=C1.NC(=O)C1=CC=C[N+]([C@@H]2O[C@H](COP(=O)([O-])OP(=O)([O-])OC[C@H]3O[C@@H](N4C=NC5=C4N=CN=C5N)[C@H](OP(=O)([O-])[O-])[C@@H]3O)[C@@H](O)[C@H]2O)=C1.NC(=O)C1=CC=C[N+]([C@@H]2O[C@H](COP(=O)([O-])OP(=O)([O-])OC[C@H]3O[C@@H](N4C=NC5=C4N=CN=C5N)[C@H](OP(=O)([O-])[O-])[C@@H]3O)[C@@H](O)[C@H]2O)=C1.NC(=O)C1=CC=C[N+]([C@@H]2O[C@H](COP(=O)([O-])OP(=O)([O-])OC[C@H]3O[C@@H](N4C=NC5=C4N=CN=C5N)[C@H](OP(=O)([O-])[O-])[C@@H]3O)[C@@H](O)[C@H]2O)=C1.NC(=O)C1=CC=C[N+]([C@@H]2O[C@H](COP(=O)([O-])OP(=O)([O-])OC[C@H]3O[C@@H](N4C=NC5=C4N=CN=C5N)[C@H](OP(=O)([O-])[O-])[C@@H]3O)[C@@H](O)[C@H]2O)=C1.NC(=O)C1=CC=C[N+]([C@@H]2O[C@H](COP(=O)([O-])OP(=O)([O-])OC[C@H]3O[C@@H](N4C=NC5=C4N=CN=C5N)[C@H](OP(=O)([O-])[O-])[C@@H]3O)[C@@H](O)[C@H]2O)=C1.CC(C)(COP(=O)([O-])OP(=O)([O-])OC[C@H]1O[C@@H](N2C=NC3=C2N=CN=C3N)[C@H](O)[C@@H]1OP(=O)([O-])[O-])[C@@H](O)C(=O)NCCC(=O)NCCS.CC(C)(COP(=O)([O-])OP(=O)([O-])OC[C@H]1O[C@@H](N2C=NC3=C2N=CN=C3N)[C@H](O)[C@@H]1OP(=O)([O-])[O-])[C@@H](O)C(=O)NCCC(=O)NCCS.CC(C)(COP(=O)([O-])OP(=O)([O-])OC[C@H]1O[C@@H](N2C=NC3=C2N=CN=C3N)[C@H](O)[C@@H]1OP(=O)([O-])[O-])[C@@H](O)C(=O)NCCC(=O)NCCS.CC(C)(COP(=O)([O-])OP(=O)([O-])OC[C@H]1O[C@@H](N2C=NC3=C2N=CN=C3N)[C@H](O)[C@@H]1OP(=O)([O-])[O-])[C@@H](O)C(=O)NCCC(=O)NCCS.CC(C)(COP(=O)([O-])OP(=O)([O-])OC[C@H]1O[C@@H](N2C=NC3=C2N=CN=C3N)[C@H](O)[C@@H]1OP(=O)([O-])[O-])[C@@H](O)C(=O)NCCC(=O)NCCS.CC(C)(COP(=O)([O-])OP(=O)([O-])OC[C@H]1O[C@@H](N2C=NC3=C2N=CN=C3N)[C@H](O)[C@@H]1OP(=O)([O-])[O-])[C@@H](O)C(=O)NCCC(=O)NCCS.CC(C)(COP(=O)([O-])OP(=O)([O-])OC[C@H]1O[C@@H](N2C=NC3=C2N=CN=C3N)[C@H](O)[C@@H]1OP(=O)([O-])[O-])[C@@H](O)C(=O)NCCC(=O)NCCS.CC(C)(COP(=O)([O-])OP(=O)([O-])OC[C@H]1O[C@@H](N2C=NC3=C2N=CN=C3N)[C@H](O)[C@@H]1OP(=O)([O-])[O-])[C@@H](O)C(=O)NCCC(=O)NCCS.[H]O[H].[H]O[H].[H]O[H].[H]O[H].[H]O[H].[H]O[H].[H]O[H]
Status: approved, chemically balanced.

Enzymes curated in Swiss-Prot (2 proteins, 1 organisms):
- Thermothelomyces thermophilus (strain ATCC 42464 / BCRC 31852 / DSM 1799) (Sporotrichum thermophile): mycA, Hybrid PKS-NRPS synthetase mycA (G2Q9A5; physiological direction left-to-right; experimental; PMID:27960349); mycC, Trans-enoyl reductase mycC (G2Q9A7; physiological direction left-to-right; experimental; PMID:27960349)

Literature: PMID:27960349
